Organism: Homo sapiens
Source: DisGeNet, disease

Members (18):
AGO2, ATG2B, GSKIP, HDAC2, KMT2A, KMT2E, MECOM, NQO1, PRDX2, RAD21, SETBP1, SMARCD2, SMC1A, SMC3, SPI1, STAG2, TOP2B, VEGFA

Category: Leukemia, Monocytic, Chronic